Compound: 1-Acylglycerol
KEGG compound C01885
Also called: Glyceride; Monoglyceride; Monoacylglycerol; 1-Monoacylglycerol

Properties
* Formula: C4H7O4R

Reactions
* 1-Acylglycerol + H2O <=> Glycerol + Fatty acid (R01351, EC 3.1.1.23)
* 1,2-Diacyl-sn-glycerol + H2O <=> 1-Acylglycerol + Fatty acid (R02687, EC 3.1.1.3)
* 1,2-Diacyl-sn-glycerol + Cholesterol <=> 1-Acylglycerol + Cholesterol ester (R02692, EC 2.3.1.73)
* 1,2-Diacyl-sn-glycerol + Sterol <=> 1-Acylglycerol + Steryl ester (R02693, EC 2.3.1.73)
* ATP + 1-Acylglycerol <=> ADP + 1-Acyl-sn-glycerol 3-phosphate (R02757, EC 2.7.1.94)
* Acyl-CoA + 1-Acylglycerol <=> CoA + 1,2-Diacyl-sn-glycerol (R03755, EC 2.3.1.22)
* 2,3-Dehydroacyl-CoA + 1-Acylglycerol <=> CoA + 1,2-Diacyl-sn-glycerol (R03756, EC 2.3.1.22)
* Diacylglycerol + H2O <=> 1-Acylglycerol + Carboxylate (R05209, EC 3.1.1.3, 3.1.1.79)
* 1-Acylglycerol + H2O <=> Glycerol + Carboxylate (R07293, EC 3.1.1.79)
* 1-Acyl-sn-glycerol 3-phosphate + H2O <=> 1-Acylglycerol + Orthophosphate (R11527, EC 3.1.3.106, 3.1.3.2)

Pathways
* Glycerolipid metabolism (map00561)
* Metabolic pathways (map01100)
* Biosynthesis of secondary metabolites (map01110)
* Thermogenesis (map04714)
* Regulation of lipolysis in adipocytes (map04923)
* Fat digestion and absorption (map04975)
* Vitamin digestion and absorption (map04977)

Modules
* Acylglycerol degradation (M00098)

Classification
* Compounds with biological roles > Lipids > Fats > Acylglycerols
* Lipids > GL  Glycerolipids > GL01 Monoradylglycerols > GL0101 Monoacylglycerols

Comment
* Generic compound in reaction hierarchy

Cross-references
* PubChem: 4998
* ChEBI: 35759
